Complex: Mitochondrial calcium uniporter complex, MICUB variant
Organism: Homo sapiens
Complex Portal accession: CPX-5966
Also called: Mitochondrial calcium uniplex complex; MCU complex; mtCU complex

Highly selective, inward-rectifying Ca2+ channel located on the inner mitochondrial membrane. The uniporter is quiescent in resting cellular conditions and becomes activated only when local Ca2+ levels rise above approximately 1 microM with the MCU tetramer forming a calcium-conducting pore. Ca2+ uptake is driven by the large negative inner mitochondrial membrane potential generated by proton pumping into the intermembrane space by the electron transport chain. Under certain conditions MCUB integrates into the normal importer complex (CPX-5961/CPX-5963/CPX-5965), displacing at least some of the MCU and MCU-bound MICU1/MICU2/MICU3 subunits. This appears to be a stress-responsive mechanism to alter mtCU gating and limit cooperative activation of the channel. For example, MCUB is not normally present in the uniporter complex of the heart at baseline, but only after stress or ischemic injury, and thus limits mitochondrial Ca2+ overload during cardiac injury.

Properties: MCU tetramerizes to form a Ca2+-conducting pore with SMTD1 subunits attached to its periphery around a central approximate fourfold symmetry axis. EF-hand motif containing proteins MICU1 and MICU2 heterodimerize and bind Ca2+. They inhibit channel activity at low Ca2+ concentrations and act as gatekeepers by sensing elevations in cytosolic Ca2+ levels and increase opening. MICU1 forms an extensive interacting surface with MCU to seal the pore’s intermembrane space entrance, while MICU2 binds to MICU1 from the side without contacting MCU. MICU1 shuts the uniporter in resting conditions by using a five-residue lysine/arginine ring to cover the aspartate ring at the MCU pore entrance. Upon Ca2+ elevation, Ca2+ binds to the MICU1-MICU2 heterodimer cooperatively, inducing conformational changes that weaken MCU-MICU1 interactions. MICU2 Ca+ affinity differs from MICU1 enabling the subunit to tune the cytoplasmic Ca2+ threshold that triggers relief of MICU1-mediated gatekeeping. The MICU1-MICU2 heterodimer then moves away from the pore, leading to Ca2+ activation of the uniporter. The presence of 2-4 SMTD1 subunits are essential for function and may tether MICU1-MICU2 dimers to the complex to ensure that gatekeeping is re-established quickly enough to ensure that channel activity ceases at the proper cytoplasmic Ca2+ concentration threshold after uptake has occurred. The uniporter can dimerize which is not required for function but may effect its subcellular location.

Gene Ontology: mitochondrial inner membrane (GO:0005743); uniplex complex (GO:1990246); uniporter activity (GO:0015292); calcium import into the mitochondrion (GO:0036444); mitochondrial calcium ion homeostasis (GO:0051560); calcium ion binding (GO:0005509)

Components:
1. MICU2 (Calcium uptake protein 2, mitochondrial, UniProt Q8IYU8)
2. MCU (Calcium uniporter protein, mitochondrial, UniProt Q8NE86)
3. MICU1 (Calcium uptake protein 1, mitochondrial, UniProt Q9BPX6)
4. SMDT1 (Essential MCU regulator, mitochondrial, UniProt Q9H4I9)
5. MCUB (Calcium uniporter regulatory subunit MCUb, mitochondrial, UniProt Q9NWR8)

PDB structures: 6XQO, 6LE5, 6LB7, 6O58, 6O5B
EMDB maps: EMD-0625, EMD-0626
hu.MAP: huMAP3_00095.1, huMAP3_01161.1
Evidence: biological system reconstruction evidence based on inference from background scientific knowledge used in manual assertion (ECO:0005547)
References: PMID 31533452, PMID 32093523, PMID 32315830